Regulon: ArgR regulon
Species: Lactobacillus plantarum WCFS1
Database: RegPrecise 3
Biological process: Arginine degradation; Arginine biosynthesis
Effector: Arginine
Regulator family: ArgR
Regulator locus tag: lp_1411, lp_1604
Regulog: ArgR - Lactobacillaceae
Regulator type: Transcription factor
Regulation mode: repressor, activator
Size: 11 genes in 4 operons
Method: comparative genomics reconstruction; positions are relative to the first gene's start codon

Regulated operons:
- artPQ-artM. Site: CTTGCATAAATAATCATA at -17 (score 3.8). Genes: artPQ (lp_2111): Arginine ABC transporter, substrate-binding and permease protein; artM (lp_2110): Arginine ABC transporter, ATP-binding protein.
- argG-argH. Site: TCTGCATAAAAATTCTAT at -139 (score 4.1). Genes: argG (lp_0775): Argininosuccinate synthase (EC 6.3.4.5); argH (lp_0776): Argininosuccinate lyase (EC 4.3.2.1).
- argC-argJ-argB-argD-argF. Site: AATGAATATTTTTTCAAT at -117 (score 4.5). Genes: argC (lp_0528): N-acetyl-gamma-glutamyl-phosphate reductase (EC 1.2.1.38); argJ (lp_0529): Glutamate N-acetyltransferase (EC 2.3.1.35) / N-acetylglutamate synthase (EC 2.3.1.1); argB (lp_0530): Acetylglutamate kinase (EC 2.7.2.8); argD (lp_0531): Acetylornithine aminotransferase (EC 2.6.1.11); argF (lp_0532): Ornithine carbamoyltransferase (EC 2.1.3.3).
- carA-carB. Site: ATTGAAAAAATATTCATT at -169 (score 4.9). Genes: carA (lp_0527): Carbamoyl-phosphate synthase, small chain (EC 6.3.5.5); carB (lp_0526): Carbamoyl-phosphate synthase, large chain (EC 6.3.5.5).
